Reaction: 2-oxoglutarate + 2 H(+) + gibberellin A12 + O2 = CO2 + succinate + gibberellin A110
Mass and charge balanced.
Compounds:
- 2-oxoglutarate (MNXM1368744; chebi:16810), C5H4O5, charge -2, SMILES O=C([O-])CCC(=O)C(=O)[O-]
- H(+) (MNXM1; mnx:PROTON), H, charge 1, SMILES [H+]
- gibberellin A12 (MNXM496901; chebi:58627), C20H26O4, charge -2, SMILES C=C1C[C@]23C[C@H]1CC[C@H]2[C@]1(C)CCC[C@@](C)(C(=O)[O-])[C@H]1[C@@H]3C(=O)[O-]
- O2 (MNXM735438; chebi:15379), O2, charge 0, SMILES O=O
- CO2 (MNXM13; chebi:16526), CO2, charge 0, SMILES O=C=O
- succinate (MNXM25; chebi:30031), C4H4O4, charge -2, SMILES O=C([O-])CCC(=O)[O-]
- gibberellin A110 (MNXM727077; chebi:133478), C20H28O5, charge 0, SMILES C=C1C[C@]23C[C@H]1CC[C@H]2[C@]1(C)C[C@H](O)C[C@@](C)(C(=O)O)[C@H]1[C@@H]3C(=O)O

The same reaction in each source database:
- MetaCyc: gibberellin A12 + 2-oxoglutarate + dioxygen => gibberellin A110 + succinate + CO2
- ModelSEED: O2 + 2-Oxoglutarate + Gibberellin A12 = CO2 + Succinate + GA110

Names: RXN-947.c
EC numbers: 1.14.11; 1.14.11.-
Source identifiers: MetaCyc RXN-947, ModelSEED rxn25593
MetaNetX MNXR122837
